Trappc9 (MGI:MGI:1923760)
GO-CAM causal activity model. Organism: Mus musculus.

Annotated activities:
- Trappc9 acts causally upstream of or within neuron differentiation (occurs in enteric neuron) [mutant phenotype: PMID 24011459]
- Trappc9 acts causally upstream of or within positive regulation of canonical NF-kappaB signal transduction [mutant phenotype: PMID 15951441]
- Trappc9 acts causally upstream of or within positive regulation of canonical NF-kappaB signal transduction (occurs in enteric neuron) [mutant phenotype: PMID 24011459]
- Trappc9 has protein binding; input Ikbkb; occurs in brain [physical interaction: PMID 15951441]
- Trappc9 has protein binding; input Ikbkb; occurs in enteric neuron [physical interaction: PMID 24011459]
Other statements:
- Trappc9 (located in cytoplasm) [direct assay: PMID 20004763]
- Trappc9 (located in not Golgi apparatus) [direct assay: PMID 20004763]
- Trappc9 (located in not early endosome) [direct assay: PMID 20004763]
- Trappc9 (located in not late endosome) [direct assay: PMID 20004763]